SYTL4 (Homo sapiens): relations recorded in Comparative Toxicogenomics Database
This database curates links between chemicals and genes. Its gene-to-gene pairs are inferred by rule, often only because both genes are linked to the same chemical, so the cited papers may not show a direct effect.

SYTL4 has its expression controlled by EGF [PMID 24758408]; NOG [PMID 27188386]; PPARA [PMID 19710929].
SYTL4 has its state changed by AQP7 [PMID 11972053, 32406909]; AQP9 [PMID 11972053, 19341753, 32406909]; AS3MT [PMID 28537708, 32406909]; CTSL [PMID 23968587, 32406909]; GSTO1 [PMID 16930657, 32406909]; PNP [PMID 12928150, 19248796, 32406909]; SLCO1B1 [PMID 16479312, 32406909].
SYTL4 is affected by (-)-epigallocatechin 3-gallate [PMID 22079256]; 17beta-estradiol [PMID 24758408]; 2,3,7,8-tetrachlorodibenzodioxine [PMID 22298810]; Arsenic [PMID 32525701]; CGP 52608 [PMID 28238834]; Enterolactone [PMID 19167446]; FR900359 [PMID 37730182]; N(alpha)-methyl-L-tryptophan [PMID 31054353]; N-nitrosodiethylamine [PMID 21527772]; Resveratrol [PMID 19167446]; acrolein [PMID 32699268]; aflatoxin B1 [PMID 27153756]; alpha-pinene [PMID 32699268]; aristolochic acid A [PMID 33212167]; arsenite(3-) [PMID 32406909]; benzo[a]pyrene [PMID 27901495]; bis(2-ethylhexyl) phthalate [PMID 31163220]; bisphenol A [PMID 36232920]; chromium(6+) [PMID 30690063]; copper(II) sulfate [PMID 19549813]; coumestrol [PMID 19167446]; cyclosporin A [PMID 20106945]; dorsomorphin [PMID 27188386]; methylmercury chloride [PMID 28001369]; ozone [PMID 32699268].
SYTL4 is affected by panobinostat [PMID 27188386]; paracetamol [PMID 26690555]; pirinixic acid [PMID 19710929]; potassium chromate [PMID 22079256, 22714537]; progesterone [PMID 20864642]; quercetin [PMID 21632981]; silicon dioxide [PMID 25895662]; succimer [PMID 26378955]; sunitinib [PMID 31533062]; thimerosal [PMID 27188386]; trichostatin A [PMID 24935251, 26272509, 27188386]; tris(2-butoxyethyl) phosphate [PMID 29024780]; valproic acid [PMID 19101580, 23179753, 24383497, 24935251, 25192806, 26272509 and 2 more]; volatile organic compound [PMID 32699268]; vorinostat [PMID 26272509, 27188386].
SYTL4 is in a complex with G3BP1; RORA.